starch degradation III (MetaCyc pathway; reactions matched in BKMS-react)

- cyclomaltodextrin glucanotransferase (EC 2.4.1.19); cyclomaltodextrinase (EC 3.2.1.54): cyclomaltodextrin + H2O = linear maltodextrin
   note: natural substrates
   ids: KEGG R03122,R06160; MetaCyc 2.4.1.19-RXN,CYCLOMALTODEXTRINASE-RXN,RXN-12181; SABIO-RK 13624; BRENDA BR16009,BS372798,BS377790,BS389790,BS408388
- glycogen phosphorylase (EC 2.4.1.1) [Homo sapiens PYGB, PYGL, PYGM; Mus musculus Pygb, Pygl, Pygm; Saccharomyces cerevisiae S288C GPH1; Escherichia coli K-12 glgP, malP; Arabidopsis thaliana PHS1, PHS2; Bacillus subtilis subsp. subtilis str. 168 glgP]: [(1->4)-alpha-D-glucosyl]n + phosphate = [(1->4)-alpha-D-glucosyl]n-1 + alpha-D-glucose 1-phosphate
   note: Any one of debranching enzymes ([KO:K01196 K02438 K01200 K00705 K22451]) is required.; natural substrates
   ids: KEGG R01821,R02111,R06050,R06185; MetaCyc RXN-12171,RXN0-5184; SABIO-RK 2101; BRENDA BR44131,BS321850,BS321851,BS321852,BS389786
- phosphoglucosamine mutase (EC 5.4.2.10) [Escherichia coli K-12 glmM; Bacillus subtilis subsp. subtilis str. 168 glmM]; phosphoglucomutase (alpha-D-glucose-1,6-bisphosphate-dependent) (EC 5.4.2.2) [Homo sapiens PGM1, PGM2; Mus musculus Pgm1, Pgm2; Saccharomyces cerevisiae S288C PGM1, PGM2; Escherichia coli K-12 pgm; Arabidopsis thaliana At1g23190, At1g70730, PGMP; Bacillus subtilis subsp. subtilis str. 168 pgcA]; phosphoacetylglucosamine mutase (EC 5.4.2.3) [Homo sapiens PGM3; Mus musculus Pgm3; Saccharomyces cerevisiae S288C PCM1; Arabidopsis thaliana DRT101]; phosphoglucomutase (glucose-cofactor) (EC 5.4.2.5); phosphomannomutase (EC 5.4.2.8) [Homo sapiens PMM1, PMM2; Mus musculus Pmm1, Pmm2; Saccharomyces cerevisiae S288C SEC53; Escherichia coli K-12 manB; Arabidopsis thaliana PMM]: alpha-D-glucose 1-phosphate = D-glucose 6-phosphate
   note: natural substrates
   ids: KEGG R08639; MetaCyc PHOSPHOGLUCMUT-RXN,RXN-16999; SABIO-RK 12817,7674; BRENDA BR18,BS1162
Gene names in square brackets are Swiss-Prot proteins with that EC number.